ESYT1 (Homo sapiens): relations recorded in Comparative Toxicogenomics Database
Gene-to-gene relations here were derived automatically, often by joining two papers through a shared chemical. They need not mean that one gene acts on the other.

ESYT1 has its expression controlled by INS [PMID 28628672].
ESYT1 has its state changed by AQP7 [PMID 11972053, 32406909]; AQP9 [PMID 11972053, 19341753, 32406909]; AS3MT [PMID 28537708, 32406909]; CTSL [PMID 23968587, 32406909]; GSTO1 [PMID 16930657, 32406909]; OGA; PNP [PMID 12928150, 19248796, 32406909]; SLCO1B1 [PMID 16479312, 32406909].
ESYT1 is affected by 2-amino-14,16-dimethyloctadecan-3-ol [PMID 32044396]; 3-isobutyl-1-methyl-7H-xanthine [PMID 28628672]; Arsenic Trioxide [PMID 25419056]; Bisphenol B [PMID 34186270]; CGP 52608 [PMID 28238834]; FR900359 [PMID 37730182]; aflatoxin B1 [PMID 30157460]; all-trans-retinoic acid [PMID 33167477]; aristolochic acid A [PMID 33212167]; arsenite(3-) [PMID 32406909]; benzo[a]pyrene [PMID 30157460]; benzo[e]pyrene [PMID 30157460]; bisphenol A [PMID 28628672, 37567409]; caffeine [PMID 35688186]; carbamazepine [PMID 25979313]; cobalt dichloride [PMID 19320972]; cyclosporin A [PMID 25562108]; dexamethasone [PMID 28628672]; diazinon [PMID 22964155]; dieldrin [PMID 31068361]; diuron [PMID 35967413]; doxorubicin [PMID 29803840]; enzyme inhibitor [PMID 23301498]; indometacin [PMID 28628672]; ivermectin [PMID 32959892].
ESYT1 is affected by lead(0) [PMID 28903495]; methapyrilene [PMID 30157460]; nickel atom [PMID 23195993]; ozone [PMID 35430440]; paracetamol [PMID 22230336, 29067470]; ribonucleotide; testosterone [PMID 33359661]; valproic acid [PMID 25979313, 29154799].
ESYT1 is in a complex with G3BP1; RORA.